# protein Jumonji
KEGG ortholog K11478
Symbol: JARID2, JMJ

Pathways
- Polycomb repressive complex (map03083)
- Signaling pathways regulating pluripotency of stem cells (map04550)

Diseases
- Developmental delay with variable intellectual disability and dysmorphic facies (H02618)

Functional classification
- KEGG Orthology (KO) > Brite Hierarchies > Protein families: genetic information processing > Chromosome and associated proteins
- Chromosome and associated proteins > Eukaryotic type > Histone modification proteins > Histone demethylases
- Chromosome and associated proteins > Eukaryotic type > Histone modification proteins > Polycomb repressive complex (PRC) and associated proteins > PRC2.2

Genes in model organisms
- Homo sapiens (human): JARID2
- Mus musculus (house mouse): Jarid2
- Drosophila melanogaster (fruit fly): Jarid2
- Rattus norvegicus (rat): Jarid2
- Danio rerio (zebrafish): jarid2a, jarid2b

References
- Pasini D et al. JARID2 regulates binding of the Polycomb repressive complex 2 to target genes in ES cells. Nature 464:306-10 (2010) doi:10.1038/nature08788
